Schematic pathway of signaling in Plasmodium
Molecular machinery of signal transduction and cell cycle regulation in Plasmodium. Fernanda C. Koyama, et al. Mol Biochem Parasitol. ;165(1):1-7. PMC2699398, F1

Schematic pathway of signaling in Plasmodium. AC adenylate cyclase, camK calcium/calmodulin kinase B, PDE phosphodiesterase, PLC phospholipase C, PKA protein kinase A, PKG protein kinase G PV parasitophorous vacuole, N nuclei, SR serpentine receptor. Tryptophan-derivatives are able to increase citoplasmic calcium through PLC. Calcium increase activates adenylate cyclase that convert AMP in cAMP once the concentration of such molecule is augmented in response to calcium increase by melatonin. cAMP is able to bind the regulatory subunit of PKA (cyclic AMP-dependent protein kinase) leading to an allosteric change in conformation which causes unleashing of the catalytic subunits becoming it activated and able to phosphorylate its targets. The molecular downstream effects of calcium and PKA in this pathway are proposed.
